CTP biosynthesis via de novo pathway in Brucella melitensis biotype 2 (strain ATCC 23457)

Class: Pyrimidine metabolism

Sub-pathway: CTP from UDP
Step 2 of 2: CTP synthase, gene pyrG (BMEA_A1179), UniProt C0RJA5, EC 6.3.4.2
  UTP + L-glutamine + ATP + H2O = CTP + L-glutamate + ADP + phosphate + 2 H(+) [RHEA:26426]
  L-glutamine + H2O = L-glutamate + NH4(+) [RHEA:15889]
  UTP + NH4(+) + ATP = CTP + ADP + phosphate + 2 H(+) [RHEA:16597]
  Regulation: Allosterically activated by GTP, when glutamine is the substrate; GTP has no effect on the reaction when ammonia is the substrate. The allosteric effector GTP functions by stabilizing the protein conformation that binds the tetrahedral intermediate(s) formed during glutamine hydrolysis. Inhibited by the product CTP, via allosteric rather than competitive inhibition.
  Evidence for the pathway: by sequence model
